Salb-GEM: Aromatic Compound degradation
Organism: Streptomyces albus J1074
2 reactions and 2 genes.
The model file names no subsystems; reactions are grouped by the subsystem or pathway that their identifiers have in BiGG, VMH, KEGG or MetaCyc, so a group may be only a fragment of its pathway.

1. benzaldehyde dehydrogenase;4-hydroxybenzaldehyde dehydrogenase, EC 1.2.1.28
   benzaldehyde + H2O + NAD+ <=> benzoate + 2 H+ + NADH  (cytoplasm)
   Genes: XNR_3418
   Note: Included by getModelFromHomology

2. NAD+-4-hydroxybenzaldehyde dehydrogenase;4-hydroxybenzoate dehydrogenase, EC 1.2.1.64
   4-hydroxybenzaldehyde + H2O + NAD+ => 4-hydroxybenzoate + 2 H+ + NADH  (cytoplasm)
   Genes: XNR_1166 or XNR_3418
   Note: Included by getModelFromHomology